An enzyme

[Reaction]
  L-histidine = histamine + CO2

[Reactions in KEGG]
  L-Histidine <=> Histamine + CO2 (R01167)

[Substrates]
  L-histidine

[Products]
  histamine; CO2

[Pathways]
  Histidine metabolism (map00340)
  Metabolic pathways (map01100)
  Biosynthesis of secondary metabolites (map01110)

This enzyme is histidine decarboxylase.
EC 4.1.1.22
Class: Lyases > Carbon-carbon lyases > Carboxy-lyases
Systematic name: L-histidine carboxy-lyase (histamine-forming)
Also called: L-histidine decarboxylase; L-histidine carboxy-lyase

[Comment]
  The enzyme from animal tissues contains a pyridoxal 5'-phosphate cofactor. The bacterial enzyme contains a tightly-bound pyruvoyl cofactor.

[Orthologs]
  histidine decarboxylase (hdc, HDC, K01590): human HDC

[History]
  EC 4.1.1.22 created 1961

[References]
  Epps HM. Studies on bacterial amino-acid decarboxylases: 4. l(-)-histidine decarboxylase from Cl. welchii Type A. Biochem J 39:42-6 (1945) PMID:16747851
  Riley WD and Snell EE. Histidine decarboxylase of Lactobacillus 30a. IV. The presence of covalently bound pyruvate as the prosthetic group. Biochemistry 7:3520-8 (1968) PMID:5681461
  Rosenthaler J et al. Purification and properties of histidine decarboxylase from Lactobacillus 30a. Proc Natl Acad Sci U S A 54:152-8 (1965) PMID:5216347
